Data on one enzyme class from the literature (BRENDA) (part 3 of 3)
Reaction: ATP + adenylyl sulfate = ADP + 3'-phosphoadenylyl sulfate

Li, H.; Li, Z.; Ma, J.; Sun, M. Adenosine-5'-phosphosulfate kinase from Thermobifida fusca (2014), Appl. Biochem. Microbiol., 50, 563-570.
Organisms: Thermobifida fusca
Natural substrates and products: ATP + adenosine-5'-phosphosulfate -> ADP + 3'-phosphoadenosine 5'-phosphosulfate
Inhibitors (-): adenosine-5'-phosphosulfate (substrate inhibition); not inhibited by ATP
KM: 0.46 mM for ATP (at pH 8.0 and 25°C)
pH optimum: 7-8
Thermal stability: 30-43 °C (10 min incubation at 30°C and 35.5°C do not affect the enzyme's activity, however, treatments of 38.8°C and 41.6°C decrease its activity to 80% and 60% of control, respectively. Temperatures higher than 43°C almost completely deactivate the enzyme. After incubation at 25°C for 17, 26, 41 and 68 h, the enzyme activity is 91%, 109%, 101% and 114% of the control, respectively)

Herrmann, J.; Nathin, D.; Lee, S.G.; Sun, T.; Jez, J.M. Recapitulating the structural evolution of redox regulation in adenosine 5'-phosphosulfate kinase from cyanobacteria to Plants (2015), J. Biol. Chem., 290, 24705-24714.
Organisms: Synechocystis sp.
Natural substrates and products: ATP + adenosine-5'-phosphosulfate -> ADP + 3'-phosphoadenosine 5'-phosphosulfate
Inhibitors (-): adenosine-5'-phosphosulfate (substrate inhibition); sulfate
IC50: 15.7 mM for sulfate (mutant enzyme T61E, pH and temperature not specified in the publication); 17 mM for sulfate (wild type enzyme, pH and temperature not specified in the publication)
Variants: H23C (the mutation does not significantly alter the steady-state kinetic parameters of the enzyme); T61E (the mutation does not significantly alter the steady-state kinetic parameters of the enzyme)
Subunits: homodimer (2 * 20000, SDS-PAGE)
Molecular weight: 20000 Da (2 * 20000, SDS-PAGE); 40000 Da (gel filtration)
Crystal structure: in complex with AMP-PNP and adenosine-5'-phosphosulfate, hanging drop vapor diffusion method, using 0.1 M sodium cacodylate trihydrate, pH 6.5, 0.2 M magnesium acetate tetrahydrate, and 20% (w/v) PEG 8000
Cloning: expressed in Escherichia coli BL21(DE3) cells
Purification: Ni-NTA column chromatography, Ni-NTA/benzamidine-Sepharose column chromatography, and Superdex 200 gel filtration

Poyraz, O.e.; Brunner, K.; Lohkamp, B.; Axelsson, H.; Hammarstroem, L.G.; Schnell, R.; Schneider, G. Crystal structures of the kinase domain of the sulfate-activating complex in Mycobacterium tuberculosis (2015), PLoS ONE, 10, e0121494.
Organisms: Mycobacterium tuberculosis
Natural substrates and products: ATP + adenosine-5'-phosphosulfate -> ADP + 3'-phosphoadenosine 5'-phosphosulfate
Activators (+): dithiothreitol (the enzyme activity is about 3fold stimulated in the presence of 2 mM dithiothreitol)
Variants: C541A (the mutant shows reduced activity compared to the wild type enzyme); C549A (the mutant shows increased activity compared to the wild type enzyme); C556S (inactive)
Subunits: homodimer (2 * 21260, electrospray ionization mass spectrometry); homodimer (2 * 21261, calculated from amino acid sequence)
Molecular weight: 42000 Da
Crystal structure: in complex with ligands, hanging drop vapor diffusion method, using 0.2 M NH4NO3, 20% (w/v) PEG3350
Cloning: expressed in Escherichia coli BL21(DE3) cells
Purification: Ni-NTA resin column chromatography and Superdex 200 gel filtration

De-zhen, W.; Guo-guo, C.; Lu-jia, L.; Zhao-jun, J.; Yu-chun, R.; Mei-hao, S. In vitro functional study of rice adenosine 5'-phosphosulfate kinase (2016), Rice Sci., 23, 152-159.
Organisms: Oryza sativa
Natural substrates and products: ATP + adenosine-5'-phosphosulfate -> ADP + 3'-phosphoadenosine 5'-phosphosulfate
Inhibitors (-): adenosine-5'-phosphosulfate; ATP; oxidized glutathione
Ki: 0.00058 mM for adenosine-5'-phosphosulfate (wild type enzyme, at pH 8.0 and 25°C); 0.61 mM for ATP (wild type enzyme, at pH 8.0 and 25°C)
KM: 0.00044 mM for adenosine-5'-phosphosulfate (mutant enzyme C36A/C69A, at pH 8.0 and 25°C); 0.00072 mM for adenosine-5'-phosphosulfate (wild type enzyme, at pH 8.0 and 25°C); 0.14 mM for ATP (mutant enzyme C36A/C69A, at pH 8.0 and 25°C); 0.75 mM for ATP (wild type enzyme, at pH 8.0 and 25°C)
kcat: 2.17 s-1 for adenosine-5'-phosphosulfate (mutant enzyme C36A/C69A, at pH 8.0 and 25°C); 5 s-1 for adenosine-5'-phosphosulfate (wild type enzyme, at pH 8.0 and 25°C)
kcat/KM: 4917 mM-1 s-1 for adenosine-5'-phosphosulfate (mutant enzyme C36A/C69A, at pH 8.0 and 25°C); 6950 mM-1 s-1 for adenosine-5'-phosphosulfate (wild type enzyme, at pH 8.0 and 25°C)
Source tissue: leaf; root
Variants: C36A/C69A (the mutant is not inhibited by oxidized glutathione and shows activity reduced to 71%)
Subunits: x * 26000, SDS-PAGE
Molecular weight: 26000 Da (x * 26000, SDS-PAGE)
Cloning: expressed in Escherichia coli BL21(DE3) cells
Purification: PAP-agarose column chromatography

Wang, D.; Xu, S.; Song, D.; Knight, S.; Mao, X. A gene encoding a potential adenosine 5'-phosphosulphate kinase is necessary for timely development of Myxococcus xanthus (2016), Microbiology, 162, 672-683 .
Organisms: Myxococcus xanthus, Myxococcus xanthus DK 1622
Function: evolution (the MXAN3487 protein displays sequence and structural homology to adenosine 5'-phosphosulfate (APS) kinase family members and contains putative motifs for ATP and APS binding) [Myxococcus xanthus]; malfunction (deletion of gene MXAN3487 significantly delays fruiting body formation and the production of McuA, a spore coat protein secreted by the Myxococcus xanthus Mcu CU system. Delayed expression of mcuABC in DELTAMXAN3487 may be secondary to a cell aggregation defect) [Myxococcus xanthus]; metabolism (APS kinase catalyses the second reaction in the two-step conversion of inorganic sulphate to 3'-phosphoadenosine 5'-phosphosulfate (PAPS). MXAN3487 is not regulated by sulfur starvation) [Myxococcus xanthus]; MXAN3487 protein homology modeling [Myxococcus xanthus]; physiological function (although the MXAN3487 locus is not linked to other sulfate assimilation genes, its protein product may have adenosine 5'-phosphosulfate (APS) kinase activity in vivo. The importance of the ATP-binding site for activity is demonstrated. MXAN3487 seems not to function in a reductive sulfate assimilation pathway. The enzyme may phosphorylate molecules structurally related to APS, generating metabolites necessary for Myxococcus xanthus development, and exerts a positive effect on the mcuABC operon whose expression is morphogenesis-dependent. The enzyme is a regulator for the timing of cell aggregation. Protein MXAN3487 is a bona fide APS kinase, the kinase activity of MXAN3487 protein is essential for its function. MXAN3487 is not regulated by sulfur starvation) [Myxococcus xanthus]
Expression: expression of gene MXAN3487 is not affected by sulfate availability [Myxococcus xanthus]; up-regulated (expression of MXAN3487 is induced during development and depends on FruA a key response regulator protein in the C-signalling pathway (protein-NPi-phosphohistidine-D-fructose phosphotransferase, EC 2.7.1.202). Aggregation defect of DMXAN3487, the K19R allele is unable to rescue the sporulation defect of DELTAMXAN3487. Mutant phenotype overview) [Myxococcus xanthus]
Variants: K19R (site-directed mutagenesis, the P-loop Lys is substituted by Arg. K19R is a kinase-dead point mutation, because the Lys residue in the P-loop is required for productive ATP binding and kinase activity) [Myxococcus xanthus]; construction of MXAN3487-lacZ fusion protein. Genome-wide transposon mutagenesis is used to identify MXAN3487 (MXAN_RS16905) as a gene encoding a putative adenosine 5'-phosphosulfate (APS) kinase (i.e. adenylylsulfate kinase), as a regulator for the timing of cell aggregation. In-frame deletion resulting in plasmid pBJ113-DELTAMXAN3487, a pBJ113 derivative. Expression of the Escherichia coli cysC gene in mutant strain DELTAMXAN3487 partially complements the phenotype [Myxococcus xanthus]
Cloning: gene MXAN3487 or cysC, DNA and amino acid sequence determination and analysis, sequence comparisons, the gene is encoded in the mcuABC, an operon coding for part of the chaperone-usher (CU) system [Myxococcus xanthus]

Mi-Ichi, F.; Ishikawa, T.; Tam, V.K.; Deloer, S.; Hamano, S.; Hamada, T.; Yoshida, H. Characterization of Entamoeba histolytica adenosine 5-phosphosulfate (APS) kinase, validation as a target and provision of leads for the development of new drugs against amoebiasis (2019), PLoS Negl. Trop. Dis., 13, e0007633 .
Organisms: Entamoeba histolytica
Natural substrates and products: ATP + adenylyl sulfate -> ADP + 3'-phosphoadenylyl sulfate
Inhibitors (-): 1-phenyl-N-[4-(pyridin-2-yl)-1,3-thiazol-2-yl]-1H-imidazole-5-carboxamide; 2-(3-fluorophenoxy)-N-[4-(2-pyridyl)thiazol-2-yl]acetamide (shows good docking results. The inhibitor halts not only Entamoeba trophozoite proliferation but also cyst formation); 2-(3-fluorophenoxy)-N-[4-(pyridin-2-yl)-1,3-thiazol-2-yl]acetamide; 2-cycloheptyl-4-(4-methoxy-3-[4-[4-(2H-tetrazol-5-yl)phenoxy]butoxy]phenyl)-4a,5,8,8a-tetrahydrophthalazin-1(2H)-one; 2-cycloheptyl-5-(4-methoxy-3-[4-[4-(2H-tetrazol-5-yl)phenoxy]butoxy]phenyl)-4,4-dimethyl-2,4-dihydro-3H-pyrazol-3-one; 3-(methanesulfonyl)-5,7-dimethyl[1,2]thiazolo[3,4-d]pyrimidine-4,6(5H,7H)-dione; 3-phenyl-N-[4-(2-pyridyl)thiazol-2-yl]imidazole-4-carboxamide (shows good docking results. The inhibitor halts not only Entamoeba trophozoite proliferation but also cyst formation); 3-[5-(3,5-dichloro-4-fluorophenyl)-5-(trifluoromethyl)-4,5-dihydro-1,2-oxazol-3-yl]-N-[(1-hydroxy-3,3-dimethyl-1,3-dihydro-2,1-benzoxaborol-5-yl)methyl]-5-methylbenzamide; 3-[7-(benzyloxy)-4,8-dimethyl-2-oxo-2H-1-benzopyran-3-yl]propanoic acid; 4-(3-methoxyphenyl)-5-(phenylmethanesulfonyl)-1H-tetrazol-4-ium; 5-bromo-2-chloro-N-(5-sulfanyl-1,3,4-thiadiazol-2-yl)benzamide; 8-(4-methyl-3-[3-[([2-methyl-5-[(4,6,8-trisulfonaphthalen-1-yl)carbamoyl]phenyl]carbamoyl)amino]benzamido]benzamido)naphthalene-1,3,5-trisulfonic acid; auranofin (shows good docking results. The inhibitor halts not only Entamoeba trophozoite proliferation but also cyst formation); delamanid; validation of in silico molecular docking analysis and an in vitro enzyme activity assay for large scale screening. Inhibitor screening, In silico molecular docking analysis and simulation ranks the binding free energy between a homology modeling structure of EhAPSK and 400 compounds, overview. Analysis of the cytotoxicity; N,N'-[furan-2,5-diylbis(2-chloro-4,1-phenylene)]diguanidine; N,N'-[furan-2,5-diylbis(3-chloro-4,1-phenylene)]diguanidine; N-[2-(5-chloro-2-methoxyanilino)-2-oxoethyl]-N-methyl-2-phenyl-2H-1,2,3-triazole-4-carboxamide
IC50: 0.00047 mM for N,N'-[furan-2,5-diylbis(2-chloro-4,1-phenylene)]diguanidine (pH 8.0, 37°C, recombinant enzyme); 0.00052 mM for 8-(4-methyl-3-[3-[([2-methyl-5-[(4,6,8-trisulfonaphthalen-1-yl)carbamoyl]phenyl]carbamoyl)amino]benzamido]benzamido)naphthalene-1,3,5-trisulfonic acid (pH 8.0, 37°C, recombinant enzyme); 0.00138 mM for auranofin (pH 8.0, 37°C, recombinant enzyme); 0.00203 mM for N,N'-[furan-2,5-diylbis(3-chloro-4,1-phenylene)]diguanidine (pH 8.0, 37°C, recombinant enzyme); 0.00427 mM for 2-cycloheptyl-4-(4-methoxy-3-[4-[4-(2H-tetrazol-5-yl)phenoxy]butoxy]phenyl)-4a,5,8,8a-tetrahydrophthalazin-1(2H)-one (pH 8.0, 37°C, recombinant enzyme); 0.00473 mM for 2-cycloheptyl-5-(4-methoxy-3-[4-[4-(2H-tetrazol-5-yl)phenoxy]butoxy]phenyl)-4,4-dimethyl-2,4-dihydro-3H-pyrazol-3-one (pH 8.0, 37°C, recombinant enzyme); 0.00573 mM for 3-[5-(3,5-dichloro-4-fluorophenyl)-5-(trifluoromethyl)-4,5-dihydro-1,2-oxazol-3-yl]-N-[(1-hydroxy-3,3-dimethyl-1,3-dihydro-2,1-benzoxaborol-5-yl)methyl]-5-methylbenzamide (pH 8.0, 37°C, recombinant enzyme); 0.0063 mM for 2-(3-fluorophenoxy)-N-[4-(pyridin-2-yl)-1,3-thiazol-2-yl]acetamide (pH 8.0, 37°C, recombinant enzyme); 0.00657 mM for N-[2-(5-chloro-2-methoxyanilino)-2-oxoethyl]-N-methyl-2-phenyl-2H-1,2,3-triazole-4-carboxamide (pH 8.0, 37°C, recombinant enzyme); 0.00675 mM for 1-phenyl-N-[4-(pyridin-2-yl)-1,3-thiazol-2-yl]-1H-imidazole-5-carboxamide (pH 8.0, 37°C, recombinant enzyme); 0.00767 mM for 3-[7-(benzyloxy)-4,8-dimethyl-2-oxo-2H-1-benzopyran-3-yl]propanoic acid (pH 8.0, 37°C, recombinant enzyme); 0.00867 mM for 3-(methanesulfonyl)-5,7-dimethyl[1,2]thiazolo[3,4-d]pyrimidine-4,6(5H,7H)-dione (pH 8.0, 37°C, recombinant enzyme); 0.01 mM for 4-(3-methoxyphenyl)-5-(phenylmethanesulfonyl)-1H-tetrazol-4-ium (above, pH 8.0, 37°C, recombinant enzyme); 0.01 mM for 5-bromo-2-chloro-N-(5-sulfanyl-1,3,4-thiadiazol-2-yl)benzamide (above, pH 8.0, 37°C, recombinant enzyme); 0.01 mM for delamanid (above, pH 8.0, 37°C, recombinant enzyme)
Function: homology modeling of the APSK domain structure of EhAPSK using three structures as templates (PDB IDs: 3UIE, 4FXP, and 2GKS), overview. All combinations of the three predicted structures are calculated by visual molecular dynamics
Source tissue: trophozoite
pH optimum: 8 (assay at)
Temperature optimum: 37 °C (assay at)
Thermal stability: 95 °C (purified recombinant enzyme, 10 min, inactivation and denaturation)
Stability: recombinant EhAPSK activity is labile to freeze-thaw because of aggregation
Storage: -30°C, rEhAPSK activity is almost entirely absent after storage for 3 days or more, due to precipitation; 4°C, the specific activity of rEhAPSK after storage for 3 months is about 25% relative to that of freshly purified samples, due to precipitation
Cloning: recombinant expression of His-tagged enzyme in Escherichia coli strain BL21(DE3)
Purification: recombinant His-tagged enzyme from Escherichia coli strain BL21(DE3) by nickel affinity chromatography

Enzyme: EC 2.7.1.25: adenylyl-sulfate kinase.
Li 2014, Names used: adenosine-5'-phosphosulfate kinase; APS kinase; APSK
Herrmann 2015, Protein: cysC (P72940)
Herrmann 2015, Names used: adenosine 5'-phosphosulfate kinase; APS kinase; APSK
Poyraz 2015, Protein: cysNC (P9WNM5)
Poyraz 2015, Names used: CysC
De-zhen 2016, Protein: variety Nipponbare
De-zhen 2016, Names used: adenosine 5'-phosphosulfate kinase; APS kinase; APSK1
Wang 2016, Protein: cysC (Q1D6P1) [Myxococcus xanthus, Myxococcus xanthus DK 1622]
Wang 2016, Names used: adenosine 5'-phosphosulphate kinase [Myxococcus xanthus]; adenylylsulphate kinase [Myxococcus xanthus]; APS kinase [Myxococcus xanthus]; CysC [Myxococcus xanthus]; MXAN3487 [Myxococcus xanthus]; MXAN_3487 [Myxococcus xanthus]; MXAN_RS16905 (locus name) [Myxococcus xanthus]
Mi-Ichi 2019, Protein: EHI_179080 (C4LUW9)
Mi-Ichi 2019, Names used: adenosine 5'-phosphosulfate kinase; EhAPSK; EHI_179080